A KEGG ortholog group

Functional classification
* KEGG Orthology (KO) > Brite Hierarchies > Protein families: signaling and cellular processes > GTP-binding proteins
* GTP-binding proteins > Small (monomeric) G-proteins > Ras Family > Others

The ortholog described above: Ras-like protein family member 12
KEGG ortholog K07854
Symbol: RASL12, RIS

Genes in model organisms
* Homo sapiens (human): RASL12
* Mus musculus (house mouse): Rasl12
* Caenorhabditis elegans (nematode): Y71F9AR.2
* Rattus norvegicus (rat): Rasl12
* Danio rerio (zebrafish): rasl12

References
* Wistow G et al. Expressed sequence tag analysis of adult human iris for the NEIBank Project: steroid-response factors and similarities with retinal pigment epithelium. Mol Vis 8:185-95 (2002)
